Network: TNF-p38 signaling pathway
KEGG network element N00444, Homo sapiens
Type: Reference

Definition:
TNF -> TNFRSF1A -> (RIPK1+TRADD+TRAF2/5) -> (TAK1+TAB1/2) -> MKK3/6 -> MAPK14 -> MSK1/2 -> CREB

Steps:
1. TNF activates TNFRSF1A.
2. TNFRSF1A activates (RIPK1+TRADD+TRAF2/5) (RIPK1+TRADD+(TRAF2, TRAF5)).
3. (RIPK1+TRADD+TRAF2/5) activates (TAK1+TAB1/2) (MAP3K7+(TAB1, TAB2)).
4. (TAK1+TAB1/2) activates MKK3/6 (MAP2K3, MAP2K6).
5. MKK3/6 activates MAPK14.
6. MAPK14 activates MSK1/2 (RPS6KA4, RPS6KA5).
7. MSK1/2 activates CREB (CREB3, CREB1, ATF2, ATF6B, CREB3L4, ATF4, CREB3L2, CREB3L3, CREB3L1, CREB5).

Genes:
* TNF; tumor necrosis factor (GeneID 7124)
* TNFRSF1A; TNF receptor superfamily member 1A (GeneID 7132)
* RIPK1; receptor interacting serine/threonine kinase 1 (GeneID 8737)
* TRADD; TNFRSF1A associated via death domain (GeneID 8717)
* TRAF2; TNF receptor associated factor 2 (GeneID 7186)
* TRAF5; TNF receptor associated factor 5 (GeneID 7188)
* MAP3K7; mitogen-activated protein kinase kinase kinase 7 (GeneID 6885)
* TAB1; TGF-beta activated kinase 1 (MAP3K7) binding protein 1 (GeneID 10454)
* TAB2; TGF-beta activated kinase 1 (MAP3K7) binding protein 2 (GeneID 23118)
* MAP2K3; mitogen-activated protein kinase kinase 3 (GeneID 5606)
* MAP2K6; mitogen-activated protein kinase kinase 6 (GeneID 5608)
* MAPK14; mitogen-activated protein kinase 14 (GeneID 1432)
* RPS6KA4; ribosomal protein S6 kinase A4 (GeneID 8986)
* RPS6KA5; ribosomal protein S6 kinase A5 (GeneID 9252)
* CREB3; cAMP responsive element binding protein 3 (GeneID 10488)
* CREB1; cAMP responsive element binding protein 1 (GeneID 1385)
* ATF2; activating transcription factor 2 (GeneID 1386)
* ATF6B; activating transcription factor 6 beta (GeneID 1388)
* CREB3L4; cAMP responsive element binding protein 3 like 4 (GeneID 148327)
* ATF4; activating transcription factor 4 (GeneID 468)
* CREB3L2; cAMP responsive element binding protein 3 like 2 (GeneID 64764)
* CREB3L3; cAMP responsive element binding protein 3 like 3 (GeneID 84699)
* CREB3L1; cAMP responsive element binding protein 3 like 1 (GeneID 90993)
* CREB5; cAMP responsive element binding protein 5 (GeneID 9586)

Network maps:
* TNF signaling (nt06516)
* Human immunodeficiency virus 1 (HIV-1) (nt06161)
* Pathogenic Escherichia coli (nt06180)

Pathways:
* TNF signaling pathway (hsa04668)

References:
* Chu WM. Tumor necrosis factor. Cancer Lett 328:222-5 (2013) PMID:23085193
* Newton K and Dixit VM. Signaling in innate immunity and inflammation. Cold Spring Harb Perspect Biol 4:a006049 (2012) PMID:22296764
